APBB1 (amyloid beta (A4) precursor protein-binding, family B, member 1 (Fe65))
Signalling relations curated in SPIKE. Organism: Homo sapiens.

Member of: APBBs (family)
Upstream: ABL1 activates (+) APBB1 by phosphorylation [ 0, PMID 15031292] [Colicelli 2010, PMID 20841568]
Interacts with: TFCP2 (IP) [PMID 16713569]; APPL2 (Y2H) [PMID 9461550]; ATXN1 (IP) [PMID 16713569]; ERBB2 [PMID 16273093]; EGFR [PMID 16273093]; EVL (IP) [PMID 16713569]; LRP1 (IP) [PMID 16713569]; PRNP (IP) [PMID 16713569]; ATP6V0A4 (IP) [PMID 8887653]; KAT5 (IP) [PMID 16713569]; FASLG (IP) [PMID 16713569]; APLP1 (IP) [PMID 16713569]; APLP2 (Y2H) [PMID 17145710]; APP (IP) [PMID 11517249, 16713569]; CLSTN1 (IP) [PMID 16713569, 17332754]